NCR3LG1: innate immunity interactions
Curated in InnateDB. Organism: Homo sapiens.

NCR3 interacts with NCR3LG1 (physical association). surface plasmon resonance array, PMID 21422170; x-ray crystallography, PMID 21422170